Ribosomal RNA small subunit methyltransferase A (rsmA, ksgA, UniProt P06992)

Organism: Escherichia coli K-12
EC: 2.1.1.182

Function
Specifically dimethylates two adjacent adenosines (A1518 and A1519) in the loop of a conserved hairpin near the 3'-end of 16S rRNA in the 30S particle. May play a critical role in biogenesis of 30S subunits. Has also a DNA glycosylase/AP lyase activity that removes C mispaired with oxidized T from DNA, and may play a role in protection of DNA against oxidative stress.

Reactions it takes part in
Ribosomal RNA small subunit methyltransferase A => Ribosomal RNA small subunit methyltransferase A